hsa-miR-181a-3p
Mus musculus, miRTarBase

Content: experimentally tested microRNA to target interactions; genes are those of the organism named

Weak evidence from HITS-CLIP聽, PMID 24038734 (1):
Vmp1
